xylan biosynthesis (MetaCyc pathway; reactions matched in BKMS-react)

1. UDP-beta-L-arabinopyranose + (1rarr4)-beta-D-xylan = arabinoxylan + UDP
   enzyme:  (EC 2.4.2)
   note: natural substrates, polymer
   ids: MetaCyc RXN-9093
2. UDP-alpha-D-glucuronate + (1rarr4)-beta-D-xylan = glucuronoxylan + UDP
   enzyme:  (EC 2.4.1)
   note: natural substrates, polymer
   ids: MetaCyc RXN-9094
3. UDP-alpha-D-xylose + (1rarr4)-beta-D-xylan = UDP + (1rarr4)-beta-D-xylan
   enzyme: 1,4-beta-D-xylan synthase (EC 2.4.2.24) [Arabidopsis thaliana IRX14, IRX9]
   note: natural substrates, polymer
   ids: MetaCyc RXN-9104
Gene names in square brackets are Swiss-Prot proteins with that EC number.